Molecular events lead to epilepsy
Adverse outcome pathway 215, AOP-Wiki

Events in order:
1. Key event: Activated, presynaptic neuron 1 [molecular level]
2. Key event: Treat, carbamazepine [molecular level]
3. Key event: Increased, RDX dose [molecular level]
4. Key event: Repress, GABA-A receptor [molecular level]
5. Key event: Activate, presynaptic neuron 2 [molecular level]
6. Key event: Increased, glutamate [molecular level]
7. Key event: Binding to voltage-gated sodium channel [molecular level]
8. Key event: Increase, GABA [molecular level]
9. Key event: Activated, NMDA receptor [molecular level]
10. Key event: Activate, GABA-A receptor [molecular level]
11. Key event: Increased, intracellular sodium (Na+) [molecular level]
12. Key event: Increased, intracellular chloride (Cl-) [molecular level]
13. Key event: Activated, voltage-gated sodium channel [molecular level]
14. Key event: Inactive, membrane depolarization [molecular level]
15. Key event: Activated, membrane depolarization [cellular level]
16. Adverse outcome: Increased, hippocampal hyperdepolarization [molecular level]
17. Adverse outcome: Increase, seizure [individual level]
18. Adverse outcome: Increased, epilepsy [individual level]

Causal links:
- Activated, presynaptic neuron 1 leads to Increased, glutamate (adjacent)
- Treat, carbamazepine leads to Binding to voltage-gated sodium channel (adjacent)
- Activate, presynaptic neuron 2 leads to Increase, GABA (adjacent)
- Increased, RDX dose leads to Activate, GABA-A receptor (adjacent)
- Increased, glutamate leads to Activated, NMDA receptor (adjacent)
- Increase, GABA leads to Activate, GABA-A receptor (adjacent)
- Activated, NMDA receptor leads to Increased, intracellular sodium (Na+) (adjacent)
- Activate, GABA-A receptor leads to Increased, intracellular chloride (Cl-) (adjacent)
- Increased, intracellular sodium (Na+) leads to Activated, voltage-gated sodium channel (adjacent)
- Increased, intracellular chloride (Cl-) leads to Inactive, membrane depolarization (adjacent)
- Activated, voltage-gated sodium channel leads to Activated, membrane depolarization (adjacent)
- Activated, membrane depolarization leads to Increased, hippocampal hyperdepolarization (adjacent)
- Increased, hippocampal hyperdepolarization leads to Increase, seizure (adjacent)
- Increase, seizure leads to Increased, epilepsy (adjacent)